Relations of Homo sapiens CDK13 in Comparative Toxicogenomics Database, through Pathway Commons

CDK13 is affected by 17beta-estradiol [PMID 22574217]; FR900359 [PMID 37730182]; Lactic Acid [PMID 30851411]; MeIQx [PMID 20816883]; Nicotine [PMID 16949557]; PhIP [PMID 20816883]; Vitamin E [PMID 19244175]; aflatoxin B1 [PMID 27153756]; benzo[a]pyrene diol epoxide I [PMID 19150397, 20018196]; bisphenol A [PMID 33376534]; cadmium atom [PMID 35301059]; caffeine [PMID 35688186]; coumarin [PMID 35688186]; coumestrol [PMID 19167446]; cypermethrin [PMID 36063984]; doxorubicin [PMID 29803840]; emodin [PMID 16045814]; formaldehyde [PMID 20655997, 23649840]; geldanamycin [PMID 26705709]; hydrogen peroxide [PMID 18951874]; irinotecan [PMID 15956246]; lead diacetate [PMID 22839698]; leflunomide [PMID 28988120]; ozone [PMID 35430440]; quercetin [PMID 35688186].
CDK13 is affected by theophylline [PMID 18951874]; urethane [PMID 28818685]; valproic acid [PMID 23179753, 29154799]; zinc protoporphyrin [PMID 22839698].